Organism: Homo sapiens

Steps in order:

1. ROBO3.1 binds AKAP5
AKAP5 + ROBO3.1 → ROBO3.1:AKAP5
Compartment: plasma membrane
AKAP5 (also known as AKAP79) forms a complex with the ROBO3 receptor isoform ROBO3.1 (Samelson et al. 2015).
Where:
  ROBO3.1:AKAP5 = complex of AKAP5, ROBO3.1
Evidence (PubMed): 25882844
Follows, from another pathway: ROBO3.1 mRNA translation is positively regulated by MSI1
Leads to: step 2

2. AKAP5 recruits PKC to ROBO3.1
p-T497,T638,S657-PRKCA [cytosol] + ROBO3.1:AKAP5 [plasma membrane] → ROBO3.1:AKAP5:p-T497,T638,S657-PRKCA [plasma membrane]
AKAP5 (also known as AKAP79) recruits activated protein kinase C - PRKCA and possibly other isoforms - to the ROBO3 receptor isoform ROBO3.1 (Samelson et al. 2015).
Where:
  p-T497,T638,S657-PRKCA: with O-phospho-L-threonine at 497, O-phospho-L-threonine at 638, O-phospho-L-serine at 657
  ROBO3.1:AKAP5:p-T497,T638,S657-PRKCA = complex of p-T497,T638,S657-PRKCA, ROBO3.1:AKAP5
Evidence (PubMed): 25882844
Leads to: step 3

3. PKC phosphorylates ROBO3.1
ROBO3.1:AKAP5:p-T497,T638,S657-PRKCA [plasma membrane] + ATP [cytosol] → p-S1330-ROBO3.1:AKAP5:p-T497,T638,S657-PRKCA [plasma membrane] + ADP [cytosol]
Enzyme or catalyst: ROBO3.1:AKAP5:p-T497,T638,S657-PRKCA [plasma membrane], calcium,diacylglycerol-dependent serine/threonine kinase activity (active unit: p-T497,T638,S657-PRKCA) (EC 2.7.11.13)
PKC (PRKCA, and possibly other isoforms), recruited to ROBO3 receptor isoform ROBO3.1 by AKAP5 (AKAP79) phosphorylates ROBO3.1 on serine residue S1330 (Samelson et al. 2015).
Where:
  p-S1330-ROBO3.1:AKAP5:p-T497,T638,S657-PRKCA = complex of p-T497,T638,S657-PRKCA, p-S1330-ROBO3.1:AKAP5
  p-S1330-ROBO3.1:AKAP5 = complex of AKAP5, p-S1330-ROBO3.1
  p-S1330-ROBO3.1: with O-phospho-L-serine at 1330
Evidence (PubMed): 25882844

4. ROBO2 binds AKAP5
AKAP5 + ROBO2 → ROBO2:AKAP5
Compartment: plasma membrane
Based on studies in mice, AKAP5 (also known as AKAP79), an A-kinase anchoring protein, forms a complex with ROBO2. The interaction involves the intracellular domain of ROBO2. It has not been investigated whether SLIT-mediated activation of ROBO2 is needed for this interaction (Samelson et al. 2015).
Where:
  ROBO2:AKAP5 = complex of AKAP5, ROBO2
Follows, from another pathway: ROBO2 gene transcription is stimulated by HOXA2 and inhibited by LHX2
Leads to: step 6, step 7, step 5

5. AKAP5 recruits PKC to ROBO2
ROBO2:AKAP5 [plasma membrane] + p-T497,T638,S657-PRKCA [cytosol] → ROBO2:AKAP5:p-T497,T638,S657-PRKCA [plasma membrane]
Based on studies in mice, AKAP5 (also known as AKAP79) recruits activated protein kinase C - PRKCA and possibly other isoforms - to the ROBO2 receptor. This interaction was also confirmed using recombinant human AKAP5 and mouse Robo2 (Samelson et al. 2015).
Where:
  ROBO2:AKAP5:p-T497,T638,S657-PRKCA = complex of ROBO2:AKAP5, p-T497,T638,S657-PRKCA

6. AKAP5 recruits PKA to ROBO2
ROBO2:AKAP5 [plasma membrane] + PRKAR2A-PKA type II [cytosol] → ROBO2:AKAP5:PRKAR2A-PKA type II [plasma membrane]
Based on studies in mice, AKAP5 (also known as AKAP79) recruits protein kinase A (PKA) to the ROBO2 receptor, by interacting with the PKA regulatory subunit RIIalpha (Samelson et al. 2015).
Where:
  PRKAR2A-PKA type II = complex of PRKACA,PRKACB,PRKACG, PRKAR2A
  PRKACA,PRKACB,PRKACG = any of PRKACA, PRKACB, PRKACG
  ROBO2:AKAP5:PRKAR2A-PKA type II = complex of ROBO2:AKAP5, PRKAR2A-PKA type II

7. AKAP5 recruits PPP3CB (PP2BB) to ROBO2
ROBO2:AKAP5 [plasma membrane] + PPP3CB [cytosol] → ROBO2:AKAP5:PPP3CB [plasma membrane]
Based on studies in mice, AKAP5 (also known as AKAP79) recruits protein phosphatase PP2B subunit B (PPP3CB) to ROBO2 receptor. It is not known whether prior binding of PPP3CB to calcium-activated calmodulin is needed for this interaction to occur (Samelson et al. 2015).
Where:
  ROBO2:AKAP5:PPP3CB = complex of ROBO2:AKAP5, PPP3CB

Participating genes (9): AKAP5, PPP3CB, PRKACA, PRKACB, PRKACG, PRKAR2A, PRKCA, ROBO2, ROBO3

Pathway: ROBO receptors bind AKAP5
Reactome R-HSA-9010642

Part of: Signaling by ROBO receptors

AKAP5 (also known as AKAP79 in humans and Akap150 in mice) is an A-kinase anchoring protein which is able to bind to ROBO receptors ROBO2 and ROBO3.1, an isoform of ROBO3, by interacting with their cytoplasmic tails. The interaction was originally detected between endogenous proteins from the mouse brain lysates. AKAP5 can recruit protein kinase A (PKA), protein kinase C (PKC) and protein phosphatase PP2B to ROBO2. AKAP5-mediated recruitment of PKC to ROBO3.1 leads to phosphorylation of ROBO3.1 by PKC. Functional implications of AKAP5 interaction with ROBO receptors are not known (Samelson et al. 2015).
Evidence (PubMed): 25882844